Regulon: IolR regulon
Organism: Rhizobium etli CFN 42
Source: RegPrecise 3
Regulator type: Transcription factor
Regulation mode: repressor
Size: 7 genes in 2 operons
Method: comparative genomics reconstruction; positions are relative to the first gene's start codon
Biological process: Inositol utilization
Regulator family: LacI
Regulator locus tag: RHE_CH02362
Regulog: IolR - Rhizobiales

Regulated operons:
- iolK-iolL-iolM-hyi-iolG-RHE_CH02356. Sites: GTTTGCACCCGGTAGCAAAC at -84 (score 6.5); TTTTGCACCCGGTAGCAATC at -63 (score 6.3). Genes: iolK (RHE_CH02361): Sugar ABC transporter, substrate-binding protein; iolL (RHE_CH02360): Sugar ABC transporter, inner membrane protein; iolM (RHE_CH02359): Sugar ABC transporter, ATP-binding protein; hyi (RHE_CH02358): Putative hydroxypyruvate isomerase; iolG (RHE_CH02357): Probable myo-inositol 2-dehydrogenase EC=1.1.1.18; RHE_CH02356: hypothetical protein.
- iolR. Sites: GATTGCTACCGGGTGCAAAA at -135 (score 6.3); GTTTGCTACCGGGTGCAAAC at -114 (score 6.5). Genes: iolR (RHE_CH02362): Transcriptional regulator of inositol utilization, LacI family.
